probable glycosyl hydrolase (PA2164)

Organism: Pseudomonas aeruginosa PAO1
Location: Cytoplasmic
General function: trehalose biosynthetic process, carbohydrate metabolic process
Specific function: hydrolase activity, hydrolyzing O-glycosyl compounds, catalytic activity, cation binding

Gene Ontology
Function: hydrolase activity, hydrolyzing O-glycosyl compounds; catalytic activity; cation binding
Process: trehalose biosynthetic process; carbohydrate metabolic process